Fatty acid elongation in Pseudomonas aeruginosa UCBPP-PA14
Subsystem of Pseudomonas aeruginosa PA14 (BioModels MODEL2205090001), a genome-scale metabolic model of Pseudomonas aeruginosa UCBPP-PA14. It holds 17 reactions and 15 genes.
The model assigns no subsystems; reactions are grouped by the KEGG pathway of their KEGG reaction, so a group may be only a fragment of its pathway.

- Acetyl-CoA + Butanoyl-CoA ⇌ 3-Oxohexanoyl-CoA + CoA in the cytosol. Acetyl-CoA C-acyltransferase (butanoyl-CoA) (r) (EC 2.3.1.9, 2.3.1.16), encoded by PA14_63250 or PA14_19430 or PA14_25090 or PA14_42090 or PA14_26010 or PA14_17880 or PA14_31530.
- Acetyl-CoA + Octanoyl-CoA (n-C8:0CoA) ⇌ 3-Oxodecanoyl-CoA + CoA in the cytosol. Acetyl-CoA C-acyltransferase (octanoyl-CoA) (r) (EC 2.3.1.9, 2.3.1.16), encoded by PA14_25090 or PA14_26010.
- Acetyl-CoA + Tetradecanoyl-CoA (n-C14:0CoA) ⇌ 3-Oxohexadecanoyl-CoA + CoA in the cytosol. Acetyl-CoA C-acyltransferase (tetradecanoyl-CoA) (r) (EC 2.3.1.9, 2.3.1.155, 2.3.1.16), encoded by PA14_25090 or PA14_26010.
- (S)-3-Hydroxyhexanoyl-CoA ⇌ H2O + Trans-Hex-2-enoyl-CoA in the cytosol. 3-hydroxyacyl-CoA dehydratase (3-hydroxyhexanoyl-CoA) (EC 4.2.1.74, 4.2.1.17, 1.1.1.35, 5.1.2.3, 5.3.3.8), encoded by PA14_25080 or PA14_68530 or PA14_54640 or PA14_42080 or PA14_41950 or PA14_56250.
- (S)-3-Hydroxyoctanoyl-CoA ⇌ H2O + Trans-Oct-2-enoyl-CoA in the cytosol. 3-hydroxyacyl-CoA dehydratase (3-hydroxyoctanoyl-CoA) (EC 4.2.1.74, 4.2.1.17, 1.1.1.35, 5.1.2.3, 5.3.3.8), encoded by PA14_25080 or PA14_68530 or PA14_54640 or PA14_42080 or PA14_41950 or PA14_56250.
- (S)-3-Hydroxydecanoyl-CoA ⇌ Trans-Dec-2-enoyl-CoA + H2O in the cytosol. 3-hydroxyacyl-CoA dehydratase (3-hydroxydecanoyl-CoA) (EC 4.2.1.74, 4.2.1.17, 1.1.1.35, 5.1.2.3, 5.3.3.8), encoded by PA14_25080 or PA14_68530 or PA14_54640 or PA14_42080 or PA14_41950 or PA14_56250.
- (S)-3-Hydroxydodecanoyl-CoA ⇌ Trans-Dodec-2-enoyl-CoA + H2O in the cytosol. 3-hydroxyacyl-CoA dehydratase (3-hydroxydodecanoyl-CoA) (EC 4.2.1.74, 4.2.1.17, 1.1.1.35, 5.1.2.3, 5.3.3.8), encoded by PA14_25080 or PA14_68530 or PA14_54640 or PA14_42080 or PA14_41950 or PA14_56250.
- (S)-3-Hydroxytetradecanoyl-CoA ⇌ H2O + Trans-Tetradec-2-enoyl-CoA in the cytosol. 3-hydroxyacyl-CoA dehydratase (3-hydroxytetradecanoyl-CoA) (EC 4.2.1.74, 4.2.1.17, 1.1.1.35, 5.1.2.3, 5.3.3.8), encoded by PA14_25080 or PA14_68530 or PA14_54640 or PA14_42080 or PA14_41950 or PA14_56250.
- (S)-3-Hydroxyhexadecanoyl-CoA ⇌ H2O + Trans-Hexadec-2-enoyl-CoA in the cytosol. 3-hydroxyacyl-CoA dehydratase (3-hydroxyhexadecanoyl-CoA) (EC 4.2.1.74, 4.2.1.17, 1.1.1.35, 5.1.2.3, 5.3.3.8), encoded by PA14_25080 or PA14_68530 or PA14_54640 or PA14_42080 or PA14_41950 or PA14_56250.
- H2O + Palmitoyl-CoA (n-C16:0CoA) → CoA + H+ + Hexadecanoate (n-C16:0) in the cytosol. Fatty-acid-CoA thioesterase (hexadecanoate) (EC 3.1.2.22, 3.1.2.2, 3.1.2.-), encoded by PA14_67510 or PA14_12870.
- (S)-3-Hydroxydodecanoyl-CoA + NAD+ → 3-Oxododecanoyl-CoA + H+ + NADH in the cytosol. 3-hydroxyacyl-CoA dehydrogenase (3-oxododecanoyl-CoA) (EC 1.1.1.35, 1.1.1.211, 4.2.1.17, 5.1.2.3, 5.3.3.8), encoded by PA14_25080 or PA14_68530 or PA14_42080.
- (S)-3-Hydroxyhexanoyl-CoA + NAD+ → 3-Oxohexanoyl-CoA + H+ + NADH in the cytosol. 3-hydroxyacyl-CoA dehydrogenase (3-oxohexanoyl-CoA) (EC 1.1.1.35, 1.1.1.211, 4.2.1.17, 5.1.2.3, 5.3.3.8), encoded by PA14_25080 or PA14_68530 or PA14_42080.
- (S)-3-Hydroxyoctanoyl-CoA + NAD+ → 3-Oxooctanoyl-CoA + H+ + NADH in the cytosol. 3-hydroxyacyl-CoA dehydrogenase (3-oxooctanoyl-CoA) (EC 1.1.1.35, 1.1.1.211, 4.2.1.17, 5.1.2.3, 5.3.3.8), encoded by PA14_25080 or PA14_68530 or PA14_42080.
- (S)-3-Hydroxydecanoyl-CoA + NAD+ → 3-Oxodecanoyl-CoA + H+ + NADH in the cytosol. 3-hydroxyacyl-CoA dehydrogenase (3-oxodecanoyl-CoA) (EC 1.1.1.35, 1.1.1.211, 4.2.1.17, 5.1.2.3, 5.3.3.8), encoded by PA14_25080 or PA14_68530 or PA14_42080.
- (S)-3-Hydroxytetradecanoyl-CoA + NAD+ → 3-Oxotetradecanoyl-CoA + H+ + NADH in the cytosol. 3-hydroxyacyl-CoA dehydrogenase (3-oxotetradecanoyl-CoA) (EC 1.1.1.35, 1.1.1.211, 4.2.1.17, 5.1.2.3, 5.3.3.8), encoded by PA14_25080 or PA14_68530 or PA14_42080.
- Acetyl-CoA + Dodecanoyl-CoA (n-C12:0CoA) ⇌ 3-Oxotetradecanoyl-CoA + CoA in the cytosol. Acetyl-CoA C-acyltransferase (dodecanoyl-CoA) (r) (EC 2.3.1.9, 2.3.1.16), encoded by PA14_25090 or PA14_26010.
- (S)-3-Hydroxyhexadecanoyl-CoA + NAD+ → 3-Oxohexadecanoyl-CoA + H+ + NADH in the cytosol. 3-hydroxyacyl-CoA dehydrogenase (3-oxohexadecanoyl-CoA) (EC 1.1.1.35, 1.1.1.211, 4.2.1.17, 5.1.2.3, 5.3.3.8), encoded by PA14_25080 or PA14_68530 or PA14_42080.

Genes: PA14_63250, PA14_19430, PA14_25090, PA14_42090, PA14_26010, PA14_17880, PA14_31530, PA14_25080, PA14_68530, PA14_54640, PA14_42080, PA14_41950, PA14_56250, PA14_67510, PA14_12870